Automatic matches of the figure's words to Homo sapiens gene names (unchecked): SLC22A16, ABCB1, SOD1, RALBP1, ABCG2, ABCC2, ABCC1, GPX1, NOS3, XDH, NFKB1, MLH1, MSH2, TOP2A, ERCC2, TP53, CAT

Caption: Graphical representation of the candidate genes involved in the pharmacodynamics of doxorubicin in a stylized cancer cell. A fully interactive version of this pathway is available online at PharmGKB at http://www.pharmgkb.org/do/serve?objId=PA165292163&objCls=Pathway. PK pathway, pharmacokinetics pathway; ROS, reactive oxygen species.
Paper: Doxorubicin pathways: pharmacodynamics and adverse effects. Caroline F. Thorn, et al. Pharmacogenet Genomics. ;21(7):440-446. PMC3116111, F1
Pathway figure: Graphical representation of the candidate genes involved in the pharmacodynamics of doxorubicin in a stylized cancer cell
